Organism: Homo sapiens

Steps in order:

Step 1. RUNX3 binds CTNNB1:TCF7L2,(LEF1,TCF7L1,TCF7)
Inputs: CTNNB1:TCF4,(LEF1,TCF3,TCF1) + RUNX3
Outputs: RUNX3:CTNNB1:TCF4,(LEF1,TCF3,TCF1)
Takes place in: nucleoplasm
RUNX3 forms a ternary complex with beta-catenin (CTNNB1) and its binding partner TCF7L2 (TCF4). In addition to TCF7L2, RUNX3 is also able to interact with LEF1, TCF7L1 (TCF3) and TCF7 (also known as TCF1). The interaction involves the Runt domain of RUNX3 and the HMG box of TCF7L2 (Ito et al. 2008).
Where:
  CTNNB1:TCF4,(LEF1,TCF3,TCF1) = complex of TCF4,(LEF1,TCF3,TCF1), CTNNB1
  TCF4,(LEF1,TCF3,TCF1) = any of TCF7L2, LEF1, TCF7, TCF7L1
  RUNX3:CTNNB1:TCF4,(LEF1,TCF3,TCF1) = complex of CTNNB1:TCF4,(LEF1,TCF3,TCF1), RUNX3
PMID: 18772112
Follows, from another pathway: RUNX3 translocates to the nucleus
Leads to: step 4, step 2

Step 2. CTNNB1:TCF7L2,LEF1 binds the CCND1 gene promoter
Inputs: CTNNB1:TCF4,LEF1 + CCND1 gene
Outputs: CTNNB1:TCF4,LEF1:CCND1 Gene
Takes place in: nucleoplasm
Negative regulators: RUNX3:CTNNB1:TCF4,(LEF1) (active unit: RUNX3:CBFB)
Beta-catenin (CTNNB1), in complex with TCF7L2 (TCF4) or LEF1, binds to TCF/LEF binding sites in the promoter of the cyclin D1 (CCND1) gene (Tetsu and McCormick 1999, Shtutman et al. 1999). Binding of RUNX3 to the CTNNB1:TCF7L2 and possibly to the CTNNB1:LEF1 complex, prevents binding of CTNNB1 complexes to the CCND1 promoter, thus negatively regulating CCND1 transcription (Ito et al. 2008).
Where:
  CTNNB1:TCF4,LEF1 = complex of TCF4,LEF1, CTNNB1
  TCF4,LEF1 = any of LEF1, TCF7L2
  CTNNB1:TCF4,LEF1:CCND1 Gene = complex of CTNNB1:TCF4,LEF1, CCND1 gene
  RUNX3:CTNNB1:TCF4,(LEF1) = complex of TCF4,(LEF1), RUNX3
  TCF4,(LEF1) = any of TCF7L2, LEF1
PMID: 10318916, 10201372, 18772112
Leads to: step 3

Step 3. Expression of CCND1 is stimulated by CTNNB1:TCF4,LEF1
Inputs: CCND1 gene [nucleoplasm]
Outputs: CCND1 [cytosol]
Activated by: CTNNB1:TCF4,LEF1:CCND1 Gene [nucleoplasm] (active unit: CTNNB1:TCF4,LEF1)
Binding of the complex of beta-catenin (CTNNB1) and TCF7L2 (TCF4) or LEF1 transcription factors to TCF/LEF binding sites in the promoter of the cyclin D1 (CCND1) gene stimulates CCND1 transcription (Tetsu and McCormick 1999, Shtutman et al. 1999).
PMID: 10318916, 10201372

Step 4. TCF7L1/TCF7L2/LEF1:CTNNB1 bind the MYC gene
Inputs: TCF7L1/TCF7L2/LEF1:CTNNB1 + MYC gene
Outputs: TCF7L1/TCF7L2/LEF1:CTNNB1:MYC gene
Takes place in: nucleoplasm
Negative regulators: RUNX3:TCF4,(LEF1,TCF3) (active unit: RUNX3:CBFB)
TCF7L1 (also known as TCF3), TCF7L3 (also known as LEF1) and TCF7L2 (also known as TCF4) have been demonstrated to bind to the MYC gene in vivo and in vitro and to mediate beta-catenin dependent transcription (Park et al, 2009; He et al, 1998; Sierra et al, 2006). Aberrant beta-catenin dependent activation of the MYC gene contributes to oncogenic signaling and cellular proliferation in colorectal and other cancers (see for instance Sansom et al, 2007; Moumen et al, 2013; reviewed in Wilkins and Sansom, 2008; Cairo et al, 2012).
Binding of RUNX3 to the CTNNB1:TCF7L2 and possibly to the CTNNB1:LEF1 and TCF7L1 complexes, prevents binding of CTNNB1 complexes to the MYC promoter, thus negatively regulating MYC transcription (Ito et al. 2008).
Where:
  TCF7L1/TCF7L2/LEF1:CTNNB1 = complex of TCF7L1/TCF7L2/LEF1, CTNNB1
  TCF7L1/TCF7L2/LEF1 = any of TCF7L1, TCF7L2, LEF1
  TCF7L1/TCF7L2/LEF1:CTNNB1:MYC gene = complex of TCF7L1/TCF7L2/LEF1:CTNNB1, MYC gene
  RUNX3:TCF4,(LEF1,TCF3) = complex of TCF4,(LEF1,TCF3), RUNX3
  TCF4,(LEF1,TCF3) = any of TCF7L2, LEF1, TCF7L1
PMID: 16510874, 9727977, 22201888, 18593890, 17377531, 24171719, 19571879, 18772112
Leads to: step 5

Step 5. TCF7L1/TCF7L2/LEF1:CTNNB1 promote transcription of the MYC gene
Inputs: MYC gene
Outputs: MYC
Takes place in: nucleoplasm
Activated by: TCF7L1/TCF7L2/LEF1:CTNNB1:MYC gene (active unit: TCF7L1/TCF7L2/LEF1:CTNNB1)
TCF7L1 (also known as TCF3), TCF7L3 (also known as LEF1) and TCF7L2 (also known as TCF4) have been demonstrated to bind to the MYC gene in vivo and in vitro and to mediate beta-catenin dependent transcription (Park et al, 2009; He et al, 1998; Sierra et al, 2006). Aberrant beta-catenin dependent activation of the MYC gene contributes to oncogenic signaling and cellular proliferation in colorectal and other cancers (see for instance Sansom et al, 2007; Moumen et al, 2013; reviewed in Wilkins and Sansom, 2008; Cairo et al, 2012).
Binding of RUNX3 to the CTNNB1:TCF7L2 and possibly to the CTNNB1:LEF1 and TCF7L1 complexes, prevents binding of CTNNB1 complexes to the MYC promoter, thus negatively regulating MYC transcription (Ito et al. 2008).
PMID: 16510874, 9727977, 19571879
Leads on, in another pathway, to: MYC:MAX binds the CDC25A gene

Genes (8): CCND1, CTNNB1, LEF1, MYC, RUNX3, TCF7, TCF7L1, TCF7L2

These steps make up the pathway: RUNX3 regulates WNT signaling
Reactome R-HSA-8951430

Parent pathway: Transcriptional regulation by RUNX3

RUNX3 binds to complexes of beta-catenin (CTNNB1) and TCF/LEF family members. Binding of RUNX3 to CTNNB1:TCF/LEF complexes prevents their loading onto cyclin D1 (CCND1) and MYC gene promoters and interferes with WNT signaling-mediated activation of CCND1 and MYC1 transcription. RUNX3 therefore inhibits WNT-induced cellular proliferation (Ito et al. 2008).
PMID: 18772112